App+Bace1+Psen
Organism: Mus musculus

Receptors in cell-cell communication lists:
1. Fpr2 (Formyl peptide receptor 2): listed by Baccin 2020; secreted ligand; curators' verdict: correct; PMID 12270697